Candidate Homo sapiens genes, from OCR of the figure and alias matching: AKT1, AKT2, AKT3, GTF2H1, SQSTM1, KHDRBS1, NUP62, DCTN4, MAP1LC3A, MTOR, MAPK1, MAPK3, MAPK11, MAPK12, MAPK13, MAPK14, MAPK8, MAPK9, MAPK10, PRKAA1, PRKAA2, PRKAB1, PRKAB2, PRKAG1, PRKAG2, PRKAG3

Caption: Mechanistic illustration of mushrooms and their bioactive compounds in breast cancer via autophagy modulation. mTOR inhibition by I. obliquus and T. robiniophila triggers autophagy, leading to cell death. ER stress induced by A. cinnamomea initiates autophagy, while A. salmonea and P. linteus enhance autophagy through LC3 upregulation and induce G2 phase arrest. G. lucidum and P. linteus promote autophagy by modulating p62, LC3, and Beclin-1. L. edodes and its constituents regulate LC3, while G. applahatum targets the MAPK/ERK pathway, collectively promoting autophagy and suppressing breast cancer progression. AMPK: AMP-activated protein kinase; ER: Endoplasmic reticulum; LC3: Microtubule-associated protein 1A/1B-light chain 3; MAPK/ERK: Mitogen-activated protein kinase/extracellular signal-regulated kinase; mTOR: Mammalian target of rapamycin; ULK1: Unc-51-like autophagy activating kinase 1
Paper: Mushrooms as potent autophagy modulators in cancer therapy: Current evidence and therapeutic prospects. Md. Mahmudul Hasan, et al. Cancer Pathog Ther. 2026 Jul;4(4). PMC12992099, F6
Pathway figure: Mechanistic illustration of mushrooms and their bioactive compounds in breast cancer via autophagy modulation
